N-acetyl-S-alkylcysteine sulfoxide monooxygenase
KEGG ortholog K28525
Symbol: cmoJ
EC: 1.14.14.-

Functional classification
KEGG Orthology (KO) > Not Included in Pathway or Brite > Unclassified: metabolism > Enzymes with EC numbers

Genes in model organisms
Bacillus subtilis subsp. subtilis 168: ytnJ

Cross-references
COG: COG2141

References
Hazra S et al. Cysteine Dealkylation in Bacillus subtilis by a Novel Flavin-Dependent Monooxygenase. Biochemistry 61:952-955 (2022) PMID:35584544
